Curated chemical-gene interactions, Comparative Toxicogenomics Database
Organism: Homo sapiens

The compound results in decreased activity of protein:
- CYP2C9 (PMID 17162464)

The compound affects the expression of mRNA mutant form:
- MMUT (PMID 19427250)

The compound affects the expression of protein mutant form:
- MMUT (PMID 19427250)

The compound results in increased expression of mRNA:
- MMUT (PMID 19199343)

The compound results in increased expression of protein:
- MMUT (PMID 19199343)

Interactions in context:
- ABCC4 protein affects the abundance of the compound (PMID 18364470)
- ABCC4 protein results in increased export of the compound (PMID 18364470)
- the compound inhibits the reaction [SLC22A6 protein results in increased uptake of p-Aminohippuric Acid] (PMID 23856525)
- Probenecid inhibits the reaction [SLC22A6 protein results in increased susceptibility to the compound] (PMID 23856525)
- quercetin 3'-sulfate inhibits the reaction [SLC22A6 protein affects the susceptibility to the compound] (PMID 21244849)
- SLC22A6 protein affects the susceptibility to the compound (PMID 21244849)
- SLC22A6 protein results in increased susceptibility to the compound (PMID 23856525, 39481674)
- SLC22A6 protein results in increased uptake of the compound (PMID 16857889)
- SLC22A6 protein results in increased uptake of and results in increased susceptibility to the compound (PMID 25448811)
- SLC22A8 protein results in increased susceptibility to the compound (PMID 25448811, 39481674)

Effects on cell and tissue processes:
- 7-hydroxycoumarin inhibits the reaction [[SLC22A6 protein results in increased susceptibility to the compound] which results in decreased cellular metabolic process], in HEK293 Cells (PMID 39481674)
- 7-hydroxycoumarin inhibits the reaction [[SLC22A8 protein results in increased susceptibility to the compound] which results in decreased cellular metabolic process], in HEK293 Cells (PMID 39481674)
- 7-hydroxycoumarin metabolite inhibits the reaction [[SLC22A6 protein results in increased susceptibility to the compound] which results in decreased cellular metabolic process], in HEK293 Cells (PMID 39481674)
- 7-hydroxycoumarin metabolite inhibits the reaction [[SLC22A8 protein results in increased susceptibility to the compound] which results in decreased cellular metabolic process], in HEK293 Cells (PMID 39481674)
- Probenecid inhibits the reaction [[SLC22A6 protein results in increased susceptibility to the compound] which results in decreased cellular metabolic process], in HEK293 Cells (PMID 39481674)
- Probenecid inhibits the reaction [[SLC22A8 protein results in increased susceptibility to the compound] which results in decreased cellular metabolic process], in HEK293 Cells (PMID 39481674)
- [SLC22A6 protein results in increased susceptibility to the compound] which results in decreased cellular metabolic process, in HEK293 Cells (PMID 39481674)
- the compound results in increased positive regulation of cell death, in HEK293 Cells (PMID 25448811)
- SLC22A6 protein promotes the reaction [the compound results in increased positive regulation of cell death], in HEK293 Cells (PMID 25448811)
- SLC22A8 protein promotes the reaction [the compound results in increased positive regulation of cell death], in HEK293 Cells (PMID 25448811)

Compound: adefovir (MeSH C053001)
